(Gal)5 (GalNAc)1 (GlcNAc)2 (LFuc)2
KEGG glycan G11512

Properties:
Mass: 1730.6
Composition: (Gal)5 (GalNAc)1 (GlcNAc)2 (LFuc)2

Cross-references:
GlyTouCan: G59708KD
JCGGDB: JCGG-STR015606

References:
Huang HH et al. Selective expression of different fucosylated epitopes on two distinct sets of Schistosoma mansoni cercarial O-glycans: identification of a novel core type and Lewis X structure. Glycobiology 11:395-406 (2001) PMID:11425800
